Organism: Saccharomyces cerevisiae S288C
EC: 1.2.1.88
Location: Mitochondrion inner membrane
General function: Involved in oxidoreductase activity
Specific function: (S)-1-pyrroline-5-carboxylate + NAD(P)(+) + 2 H(2)O = L-glutamate + NAD(P)H

## Pathways
4-aminobutanoate degradation (PW002382); Alanine, aspartate and glutamate metabolism (ec00250); Arginine and proline metabolism (ec00330)

## Metabolites
NAD; NADH; Succinic acid semialdehyde; 1-Pyrroline-5-carboxylic acid; L-Glutamic acid; Succinic acid; NAD(+); NADPH; NADP; 1-pyrroline-3-hydroxy-5-carboxylic acid; erythro-4-hydroxy-L-glutamic acid; L-4-hydroxyglutamic semialdehyde; trans-4-hydroxy-L-proline; hydron; water; l-Glutamic-gamma-semialdehyde

## Gene Ontology
Component: mitochondrial part; mitochondrial matrix; cell part; intracellular part; cytoplasmic part
Function: catalytic activity; oxidoreductase activity; oxidoreductase activity, acting on the CH-NH group of donors; oxidoreductase activity, acting on the CH-NH group of donors, NAD or NADP as acceptor; 1-pyrroline-5-carboxylate dehydrogenase activity
Process: metabolic process; cellular metabolic process; cellular amino acid and derivative metabolic process; cellular amino acid metabolic process; glutamine family amino acid metabolic process; oxidation reduction; proline metabolic process; proline biosynthetic process

## References
PMID 6098824, PMID 8091229, PMID 3062363, PMID 11502169, PMID 14562106

Protein: Delta-1-pyrroline-5-carboxylate dehydrogenase, mitochondrial (PUT2, YHR037W, UniProt P07275); also called P5C dehydrogenase